Ortholog: Autographiviridae exonuclease
KEGG ortholog K27298
